(4S,9R,11R)-9,11-dihydroxy-29-(4-hydroxyphenyl)-4-methylnonacosan-3-one (cpd31867) in ModelSEED biochemistry

formula C36H64O4, charge 0, mass 560.899; SMILES CCC(=O)[C@@H](C)CCCC[C@@H](O)C[C@H](O)CCCCCCCCCCCCCCCCCCc1ccc(O)cc1; InChIKey LLEWYOVMVQFIAN-FSRLPRDNSA-N

Synonyms: C36-phenolphthiodiolone A

MetaCyc CPD-18694

Formed in:
- NADPH + H+ + (4E,9R,11R)-9,11-dihydroxy-29-(4-hydroxyphenyl)-4-methylnonacos-4-en-3-one => NADP + (4S,9R,11R)-9,11-dihydroxy-29-(4-hydroxyphenyl)-4-methylnonacosan-3-one (rxn40555, EC 1.1.1.M10)
- NADP + (3R,4S,9R,11R)-29-(4-hydroxyphenyl)-4-methylnonacosane-3,9,11-triol <=> NADPH + H+ + (4S,9R,11R)-9,11-dihydroxy-29-(4-hydroxyphenyl)-4-methylnonacosan-3-one (rxn44369)